EC 1.14.99.1: prostaglandin-endoperoxide synthase (BRENDA) (part 2 of 4)

Narayansingh, R.M.; Senchyna, M.; Vijayan, M.M.; Carlson, J.C. Expression of prostaglandin G/H synthase (PGHS) and heat shock protein-70 (HSP-70) in the corpus luteum (CL) of prostaglandin F2 alpha-treated immature superovulated rats (2004), Can. J. Physiol. Pharmacol., 82, 363-371.
Organisms: Rattus norvegicus
Natural substrates and products: the expression of PGHS-2 may be involved in inhibiting progesterone production
Source tissue: corpus luteum (significant increase in mRNA for PGHS-2 after treatment with prostaglandin F2alpha. PGHS-1 mRNA content remains unchanged)

Bambai, B.; Rogge, C.E.; Stec, B.; Kulmacz, R.J. Role of Asn-382 and Thr-383 in activation and inactivation of human prostaglandin H synthase cyclooxygenase catalysis (2004), J. Biol. Chem., 279, 4084-4092.
Organisms: Homo sapiens
Substrates and products: arachidonate + electron donor + O2 -> prostaglandin H2 + oxidized electron donor + H2O (cyclooxygenase activity); H2O2 + guaiacol -> ? (peroxidase activity); H2O2 + N,N,N',N'-tetramethyl-p-phenylenediamine -> ? (peroxidase activity)
Activators (+): cyclooxygenase catalysis by prostaglandin H synthase-1 and -2 requires activation of the normally latent enzyme by peroxide-dependent generation of a free radical at Tyr385 (PGHS-1 numbering) in the cyclooxygenase active site. The Tyr385 radical has also been linked to self-inactivation processes that impose an ultimate limit on cyclooxygenase catalysis
KM: 0.0021 mM for arachidonate (pH 7.2, 30°C, mutant enzyme N382L); 0.0021 mM for arachidonate (pH 7.2, 30°C, PGHS-2 wild-type enzyme); 0.0022 mM for arachidonate (pH 7.2, 30°C, mutant enzyme N383D); 0.0029 mM for arachidonate (pH 7.2, 30°C, mutant enzyme N382D); 0.0037 mM for arachidonate (pH 7.2, 30°C, mutant enzyme N383H); 0.0041 mM for arachidonate (pH 7.2, 30°C, mutant enzyme N382A); 0.0083 mM for N,N,N',N'-tetramethyl-p-phenylenediamine (pH 7.2, 30°C, mutant enzyme N383H); 0.01 mM for N,N,N',N'-tetramethyl-p-phenylenediamine (pH 7.2, 30°C, mutant enzyme N383D); 0.0156 mM for N,N,N',N'-tetramethyl-p-phenylenediamine (pH 7.2, 30°C, mutant enzyme N382D); 0.0163 mM for N,N,N',N'-tetramethyl-p-phenylenediamine (pH 7.2, 30°C, PGHS-2 wild-type enzyme); 0.08 mM for guaiacol (pH 8.0, 23°C, wild-type enzyme); 0.0854 mM for N,N,N',N'-tetramethyl-p-phenylenediamine (pH 7.2, 30°C, mutant enzyme N382L); 0.29 mM for guaiacol (pH 8.0, 23°C, mutant enzyme N382L); 1.3 mM for H2O2 (pH 8.0, 23°C, wild-type enzyme); 5.5 mM for H2O2 (pH 8.0, 23°C, mutant enzyme N382L)
Variants: N382A (mutation has little effect on the cyclooxygenase specific activity or activation efficiency but almost doubles the cyclooxygenase catalytic output before self-inactivation); N382D (mutation has little effect on the cyclooxygenase specific activity or activation efficiency but almost doubles the cyclooxygenase catalytic output before self-inactivation); N382L (mutation has little effect on the cyclooxygenase specific activity or activation efficiency but almost doubles the cyclooxygenase catalytic output before self-inactivation)
Cloning: expression of mutant enzymes in Sf9 cells
Names used: PGHS-2; prostaglandin H synthase

Sayasith, K.; Bouchard, N.; Sawadogo, M.; Lussier, J.G.; Sirois, J. Molecular characterization and role of bovine upstream stimulatory factor 1 and 2 in the regulation of the prostaglandin G/H synthase-2 promoter in granulosa cells (2004), J. Biol. Chem., 279, 6327-6336.
Organisms: Bos taurus
Activators (+): USF proteins are involved in the trans-activation of the PGH-2 promoter in granulosa cells
Source tissue: granulosa cell
Names used: prostaglandin G/H synthase-2

Gupta, K.; Selinsky, B.S.; Kaub, C.J.; Katz, A.K.; Loll, P.J. The 2.0 A resolution crystal structure of prostaglandin H2 synthase-1: structural insights into an unusual peroxidase (2003), J. Mol. Biol., 335, 503-518.
Organisms: Ovis aries
Source tissue: seminal vesicle
Crystal structure: hanging-drop vapor-diffusion method, 2.0 A resolution X-ray crystal structure of the prostaglandin H2 synthase-1 in complex with alpha-methyl-4-biphenylacetic acid, a defluorinated analog of the steroidal anti.inflammatory drug flurbiproten
Names used: prostaglandin H2 synthase-1

Snipes, J.A.; Kis, B.; Shelness, G.S.; Hewett, J.A.; Busija, D.W. Cloning and characterization of cyclooxygenase-1b (putative cyclooxygenase-3) in rat (2005), J. Pharmacol. Exp. Ther., 313, 668-676.
Organisms: Rattus norvegicus
Protein: Ptgs1 (Q63921)
Source tissue: endothelial cell (cerebral)
Cloning: COX-1b, expression in COS-7 cells
Names used: cyclooxygenase-1b; putative cyclooxygenase-3

Giannoulias, D.; Haluska, G.J.; Gravett, M.G.; Sadowsky, D.W.; Challis, J.R.; Novy, M.J. Localization of prostaglandin H synthase, prostaglandin dehydrogenase, corticotropin releasing hormone and glucocorticoid receptor in rhesus monkey fetal membranes with labor and in the presence of infection (2005), Placenta, 26, 289-297.
Organisms: Macaca mulatta
Localisation: cytoplasm (immunoreactive PGHS-2 is localized to the cytoplasm of amnion epithelial cells, amnion-chorion mesenchymal cells, and chorion trophoblast cells and in scattered stromal cells)
Source tissue: amnion; chorion; decidua; fetal membrane
Names used: PGHS-2; prostaglandin H synthase

Gupta, K.; Selinsky, B.S.; Loll, P.J. 2.0 A structure of prostaglandin H2 synthase-1 reconstituted with a manganese porphyrin cofactor (2006), Acta crystallogr. Sect. D, 62, 151-156.
Organisms: Ovis aries
Natural substrates and products: arachidonate + AH2 + O2 -> prostaglandin H2 + A + H2O
Cofactors: heme
Metals and ions: Fe3+; Mn3+ (substitution of ferric heme by MnIII protoporphyrin IX greatly diminishes the peroxidase activity, but has little effect on the cyclooxygenase activity)
Inhibitors (-): flurbiprofen (cyclooxygenase inhibitor)
Localisation: membrane
Source tissue: seminal vesicle
pH optimum: 8 (cyclooxygenase activity assay)
Crystal structure: the 2.0 A resolution crystal structure of the MnIII form of ovine prostaglandin H2 synthase-1 is described
Purification: the apo form of ovine PGHS isoform-1 is purified from ram seminal vesicles, the holoenzyme is reconstituted by adding MnIII-PPIX to the enzyme
Application: medicine (clinical important drug target)
Names used: PGHS isoform-1; prostaglandin H2 synthase; prostaglandin H2 synthase-1; prostaglandin-endoperoxide synthase

Rogge, C.E.; Ho, B.; Liu, W.; Kulmacz, R.J.; Tsai, A.L. Role of Tyr348 in Tyr385 radical dynamics and cyclooxygenase inhibitor interactions in prostaglandin H synthase-2 (2006), Biochemistry, 45, 523-532.
Organisms: Homo sapiens
Natural substrates and products: arachidonate + AH2 + O2 -> prostaglandin H2 + A + H2O
Cofactors: heme
Inhibitors (-): aspirin; nimesulide
Ki: 0.00027 mM for nimesulide (mutant Y348F/Y504F, cyclooxygenase inhibition); 0.0009 mM for nimesulide (mutant Y504F, cyclooxygenase inhibition); 0.001 mM for nimesulide (wild-type, cyclooxygenase inhibition)
KM: 0.0021 mM for arachidonic acid (wild-type, cyclooxygenase activity); 0.0034 mM for arachidonic acid (mutant Y348F/Y504F, cyclooxygenase activity); 0.0038 mM for arachidonic acid (mutant Y348F, cyclooxygenase activity); 0.0042 mM for arachidonic acid (mutant Y504F, cyclooxygenase activity)
Specific activity: 0.0027 µmol/min/mg (mutant Y348F, cyclooxygenase activity); 0.0039 µmol/min/mg (mutant Y504F, cyclooxygenase activity); 0.0047 µmol/min/mg (mutant Y348F/Y504F, cyclooxygenase activity); 0.0058 µmol/min/mg (wild-type, cyclooxygenase activity)
Localisation: membrane
Variants: Y348F (mutant); Y348F/Y504F (mutant); Y504F (mutant)
Molecular weight: 73000 Da (determined by SDS-PAGE and immunoblotting)
pH optimum: 8 (lipoxygenase activity assay)
Temperature optimum: 22 °C (lipoxygenase activity assay at room temperature); 30 °C (cyclooxygenase activity assay)
Cloning: into the pVL1393 vector
Names used: hPGHS-2; PGHS; PGHS-2; prostaglandin H synthase; prostaglandin H synthase-2

Chubb, A.J.; Fitzgerald, D.J.; Nolan, K.B.; Moman, E. The productive conformation of prostaglandin G2 at the peroxidase site of prostaglandin endoperoxide H synthase: docking, molecular dynamics, and site-directed mutagenesis studies (2006), Biochemistry, 45, 811-820.
Organisms: Homo sapiens
Protein: a homology modeling structure of human PGHS-1 is constructed using the Swiss-Model server and the ovine crystal structure 1Q4G as template
Natural substrates and products: arachidonate + AH2 + O2 -> prostaglandin H2 + A + H2O
Cofactors: heme
Metals and ions: Fe3+
Inhibitors (-): aspirin
Localisation: endoplasmic reticulum membrane
Variants: K211A (complete abolition of activity); K211A/K215A (complete abolition of activity); K211A/K215A/K222A (complete abolition of activity); K211A/K222A (complete abolition of activity); K211E (complete abolition of activity); K211E/K215E (complete abolition of activity); K211E/K215E/K222E (complete abolition of activity); K211E/K222E (complete abolition of activity); K215A (does not impair PGHS activity); K215A/K222A (significant reduction of 27% of the activity); K215E (does not impair PGHS activity); K215E/K222E (significant reduction of 58% of the activity); K222A (no significant reduction of activity); K222E (no significant reduction of activity)
pH optimum: 7.8 (enzyme-linked immunoassay for PGE2)
Cloning: expressed in COS-1 cells; into the mammalian expression vector pcDNA3
Names used: COX1; PGHS; PGHS-1; prostaglandin endoperoxide H synthase-1; prostaglandin endoperoxide synthase

Tsaplina, L.A.; Karatasso, Y.O.; Filimonov, I.S.; Vrzheshch, P.V. Kinetic mechanism of the bifunctional enzyme prostaglandin-H-synthase. Effect of electron donors on the cyclooxygenase reaction (2006), Biochemistry (Moscow), 71, 1247-1255.
Organisms: Ovis aries
Protein: PTGS1 (P05979), PTGS2 (P79208) (PTGS1 (P05979): PGHS-1 precursor; PTGS2 (P79208): PGHS-2 precursor)
Natural substrates and products: arachidonate + AH2 + O2 -> prostaglandin H2 + A + H2O
Substrates and products: arachidonic acid + 2 O2 -> prostaglandin G2 (cyclooxygenase reaction, arachidonic acid as electron donor)
Inhibitors (-): naproxen (inhibitor of cyclooxigenase reaction; inhibitor of cyclooxigenase reaction)
Localisation: microsome
Subunits: homodimer
Molecular weight: 72000 Da (monomer)
pH optimum: 8 (kinetic assay)
Temperature optimum: 25 °C (kinetic assay)
Names used: PGHS; PGHS-1 (one of two isoforms found in mammalian cells, always present and provides their normal functioning); PGHS-2 (one of two isoforms found in mammalian cells, produced in response to certain stimuli, such as cytokines and growth factors); prostaglandin-endoperoxide synthase; prostaglandin-H-synthase

Winnall, W.R.; Ali, U.; Obryan, M.K.; Hirst, J.J.; Whiley, P.A.; Muir, J.A.; Hedger, M.P. Constitutive expression of prostaglandin-endoperoxide synthase 2 by somatic and spermatogenic cells is responsible for prostaglandin E2 production in the adult rat testis (2007), Biol. Reprod., 76, 759-768.
Organisms: Rattus norvegicus
Protein: Sprague-Dawley rat
Natural substrates and products: arachidonate + AH2 + O2 -> prostaglandin H2 + A + H2O
Inhibitors (-): NS-398; valeryl salicylate
Source tissue: adrenal gland; brain cortex; epididymis (caput and cauda); liver; lung; prostate gland (anterior prostate); renal cortex; testis (somatic and spermatogenic cells); vas deferens
Names used: prostaglandin-endoperoxide synthase 1; prostaglandin-endoperoxide synthase 2; PTGS1; PTGS2

Zhang, D.; Wood, C.E. Neuronal prostaglandin endoperoxide synthase 2 responses to oxygen and glucose deprivation are mediated by mitogen-activated protein kinase ERK1/2 (2005), Brain Res., 1060, 100-107.
Organisms: Homo sapiens
Protein: PTGS2 (P35354)
Natural substrates and products: arachidonate + AH2 + O2 -> prostaglandin H2 + A + H2O
Activators (+): hypoxia and glucose-free medium treatment synergistically increase PGHS-2 mRNA approximately 8fold; oxygen and glucose depivation induce PGHS-2 gene expression synergistically in neurons
Inhibitors (-): PD-98059 (MEK inhibitor, blocks specifically the activation of ERK1/2 and the PGHS-2 mRNA response to oxygen and glucose depivation, hence ERK is a mediator of PGHS-2 gene expression); SB203580 (inhibitor of p38, reduces the PGHS-2 response to oxygen and glucose depivation by approximately 50%); U0126 (MEK inhibitor, blocks specifically the activation of ERK1/2 and the PGHS-2 mRNA response to oxygen and glucose depivation, hence ERK is a mediator of PGHS-2 gene expression)
Source tissue: SK-N-AS cell (human neuroblastoma cell)
Molecular weight: 72000 Da (estimated by PAGE and Western blotting)
Names used: PGHS-2; prostaglandin endoperoxide synthase 2

Censarek, P.; Freidel, K.; Hohlfeld, T.; Schroer, K.; Weber, A.A. Human cyclooxygenase-1b is not the elusive target of acetaminophen (2006), Eur. J. Pharmacol., 551, 50-53.
Organisms: Homo sapiens
Natural substrates and products: arachidonate + AH2 + O2 -> prostaglandin H2 + A + H2O
Substrates and products: arachidonic acid + AH2 + 2 O2 -> 6-keto-prostaglandin F1alpha + A + H2O (activity assay)
Inhibitors (-): aspirin
Source tissue: platelet
Variants: cyclooxygenase-1bdeltaG (mutant, in which the frame shift in the splice variant human cyclooxygenase-1b is corrected)
Molecular weight: 68000 Da (human cyclooxygenase-1, estimated by SDS-PAGE and Western blotting, detected with a cyclooxygenase-1 antibody); 72000 Da (human cyclooxygenase-1bdeltaG, estimated by SDS-PAGE and Western blotting, detected with a cyclooxygenase-1 and a FLAG-tag antibody)
Cloning: for transfection of COS-7 cells
Application: medicine (inhibition of cyclooxygenases is a mode of antiinflammatory drugs)
Names used: cyclooxygenase-1b (cyclooxygenase-1 splice variant)

Liu, W.; Cao, D.; Oh, S.F.; Serhan, C.N.; Kulmacz, R.J. Divergent cyclooxygenase responses to fatty acid structure and peroxide level in fish and mammalian prostaglandin H synthases (2006), FASEB J., 20, 1097-1108.
Organisms: Homo sapiens, Ovis aries, Salvelinus fontinalis
Protein: PTGS1 (P23219), PTGS2 (P35354) (PTGS1 (P23219): PGHS-1; PTGS2 (P35354): PGHS-2) [Homo sapiens]; PGS-1 (Q9PTN3), PGS-2 (Q9PW89) (PGS-1 (Q9PTN3): PGHS-1; PGS-2 (Q9PW89): PGHS-2) [Salvelinus fontinalis]
Natural substrates and products: arachidonate + AH2 + O2 -> prostaglandin H2 + A + H2O [Ovis aries, Homo sapiens, Salvelinus fontinalis]
Substrates and products: (4Z,7Z,10Z,13Z,16Z,19Z)-docosahexaenoic acid + AH2 + O2 -> ? + A + H2O [Ovis aries, Salvelinus fontinalis]; alpha-linolenic acid + reduced acceptor + O2 <=> ? [Ovis aries, Salvelinus fontinalis]; cis-11,14-eicosadienoic acid + AH2 + O2 -> ? [Homo sapiens]; cis-11,14-eicosadienoic acid + reduced acceptor + O2 <=> ? [Ovis aries]; cis-4,7,10,13,16,19-docosahexaenoic acid + AH2 + O2 -> ? [Homo sapiens]; cis-5,8,11,14,17-eicosapentaenoic acid + AH2 + O2 -> ? [Homo sapiens]; cis-5,8,11,14,17-eicosapentaenoic acid + reduced acceptor + O2 <=> ? [Ovis aries, Salvelinus fontinalis]; cis-5,8,11,14-eicosatetraenoic acid + AH2 + O2 -> ? [Homo sapiens]; cis-7,10,13,16-docosatetraenoic acid + AH2 + O2 -> ? [Homo sapiens]; cis-7,10,13,16-docosatetraenoic acid + reduced acceptor + O2 <=> ? [Ovis aries, Salvelinus fontinalis]; cis-8,11,14-eicosatrienoic acid + AH2 + O2 -> ? [Homo sapiens]; cis-8,11,14-eicosatrienoic acid + reduced acceptor + O2 <=> ? [Ovis aries, Salvelinus fontinalis]; gamma-linolenic acid + AH2 + O2 -> ? [Homo sapiens]; gamma-linolenic acid + reduced acceptor + O2 <=> ? [Ovis aries, Salvelinus fontinalis]; linolenic acid + AH2 + O2 -> ? [Homo sapiens]
KM: 0.0011 mM for cis-4,7,10,13,16,19-docosahexaenoic acid [Homo sapiens]; 0.0012 mM for cis-5,8,11,14,17-eicosapentaenoic acid [Homo sapiens]; 0.0017 mM for cis-5,8,11,14-eicosatetraenoic acid [Homo sapiens]; 0.002 mM for cis-8,11,14-eicosatrienoic acid [Homo sapiens]; 0.0024 mM for cis-5,8,11,14-eicosatetraenoic acid [Salvelinus fontinalis]; 0.0027 mM for cis-7,10,13,16-docosatetraenoic acid [Homo sapiens]; 0.003 mM for cis-5,8,11,14-eicosatetraenoic acid [Ovis aries]; 0.0031 mM for alpha-linolenic acid [Homo sapiens]; 0.0031 mM for cis-5,8,11,14,17-eicosapentaenoic acid [Ovis aries]; 0.0033 mM for cis-4,7,10,13,16,19-docosahexaenoic acid [Ovis aries]; 0.0048 mM for alpha-linolenic acid [Ovis aries]; 0.0048 mM for gamma-linolenic acid [Homo sapiens]; 0.0052 mM for cis-11,14-eicosadienoic acid [Homo sapiens]; 0.0055 mM for cis-8,11,14-eicosatrienoic acid [Ovis aries]; 0.0059 mM for cis-8,11,14-eicosatrienoic acid [Salvelinus fontinalis]; 0.007 mM for cis-7,10,13,16-docosatetraenoic acid [Ovis aries]; 0.0071 mM for gamma-linolenic acid [Ovis aries]; 0.0091 mM for cis-11,14-eicosadienoic acid [Ovis aries]; 0.0101 mM for alpha-linolenic acid [Salvelinus fontinalis]; 0.013 mM for cis-5,8,11,14-eicosatetraenoic acid [Salvelinus fontinalis]; 0.0153 mM for cis-5,8,11,14,17-eicosapentaenoic acid [Salvelinus fontinalis]; 0.0318 mM for cis-4,7,10,13,16,19-docosahexaenoic acid [Salvelinus fontinalis]; 0.0357 mM for cis-7,10,13,16-docosatetraenoic acid [Salvelinus fontinalis]; 0.036 mM for cis-8,11,14-eicosatrienoic acid [Salvelinus fontinalis]; 0.039 mM for cis-5,8,11,14,17-eicosapentaenoic acid [Salvelinus fontinalis]; 0.061 mM for cis-7,10,13,16-docosatetraenoic acid [Salvelinus fontinalis]; 0.07 mM for cis-4,7,10,13,16,19-docosahexaenoic acid [Salvelinus fontinalis]; 0.082 mM for alpha-linolenic acid [Salvelinus fontinalis]; 0.162 mM for gamma-linolenic acid [Salvelinus fontinalis]
Specific activity: 2300 µmol/min/mg (cyclooxygenase activity for partially purified prostaglandin H synthase 1 of Salvelinus fontinalis, tPGHS-1) [Salvelinus fontinalis]; 15000 µmol/min/mg (cyclooxygenase activity for partially purified prostaglandin H synthase 2 of Salvelinus fontinalis, tPGHS-2) [Salvelinus fontinalis]
Localisation: membrane [Salvelinus fontinalis]
Source tissue: seminal vesicle [Ovis aries]
pH optimum: 7.2 (cyclooxygenase activity assay) [Ovis aries, Homo sapiens, Salvelinus fontinalis]; 8 (lipoxygenase activity assay) [Homo sapiens, Salvelinus fontinalis]
Temperature optimum: 23 °C (room temperature, 22-23°C, lipoxygenase activity assay) [Homo sapiens, Salvelinus fontinalis]; 25 °C (cyclooxygenase activity assay using a standard electrode) [Ovis aries, Homo sapiens, Salvelinus fontinalis]; 30 °C (cyclooxygenase activity assay using a high sensitivity electrode) [Ovis aries, Homo sapiens, Salvelinus fontinalis]
Temperature range: 5-30 °C [Ovis aries, Homo sapiens, Salvelinus fontinalis]
Cloning: expression in Spodoptera frugiperda Sf-9 cells [Salvelinus fontinalis]; into a pVL1392 vector for transformation of Escherichia coli DH5alpha competent cells [Salvelinus fontinalis]
Purification: recombinant protein expressed in Sf9 cells [Homo sapiens]; recombinant protein expressed in Sf9 cells, protein is purified from the membrane fraction using a High Q ion exchange column [Salvelinus fontinalis]
Names used: hPGHS-1 [Homo sapiens]; hPGHS-2 [Homo sapiens]; oPGHS-1 [Ovis aries]; PGHS [Ovis aries, Homo sapiens, Salvelinus fontinalis]; PGHS-1 [Ovis aries, Homo sapiens, Salvelinus fontinalis]; PGHS-2 [Homo sapiens, Salvelinus fontinalis]; prostaglandin H synthase [Ovis aries, Homo sapiens, Salvelinus fontinalis]; tPGHS-1 (brook trout, Salvelinus fontinalis) [Salvelinus fontinalis]; tPGHS-2 (brook trout, Salvelinus fontinalis) [Salvelinus fontinalis]

Jeng, W.; Ramkissoon, A.; Parman, T.; Wells, P.G. Prostaglandin H synthase-catalyzed bioactivation of amphetamines to free radical intermediates that cause CNS regional DNA oxidation and nerve terminal degeneration (2006), FASEB J., 20, 638-650.
Organisms: Mus musculus
Natural substrates and products: arachidonate + AH2 + O2 -> prostaglandin H2 + A + H2O
Substrates and products: arachidonic acid + 3,4-methylenedioxyamphetamine -> ? (postulated bioactivation to a neurodegenerative free radical intermediate that can initiate the formation of reactive oxygen species); arachidonic acid + 3,4-methylenedioxymethamphetamine -> ? (postulated bioactivation to a neurodegenerative free radical intermediate that can initiate the formation of reactive oxygen species); arachidonic acid + methamphetamine -> ? (postulated bioactivation to a neurodegenerative free radical intermediate that can initiate the formation of reactive oxygen species)
Inhibitors (-): Acetylsalicylic acid
Source tissue: brain cortex; brain stem; cerebellum; hippocampus; striatum; substantia nigra
Molecular weight: 65000 Da (immunoblot)
Application: medicine (amphetamines, bioactivated by prostaglandin H synthase, cause reactive oxygen species formation, implicated in amphetamine-initiated neurodegeneration)
Names used: PHS; PHS-1; prostaglandin H synthase

Cabrera, R.A.; Dozier, B.L.; Duffy, D.M. Prostaglandin-endoperoxide synthase (PTGS1 and PTGS2) expression and prostaglandin production by normal monkey ovarian surface epithelium (2006), Fertil. Steril., 86 Suppl 4, 1088-1096.
Organisms: Macaca fascicularis
Source tissue: ovary (ovarian surface epithelium)
Names used: prostaglandin-endoperoxide synthase; PTGS1; PTGS2

Trostchansky, A.; Odonnell, V.B.; Goodwin, D.C.; Landino, L.M.; Marnett, L.J.; Radi, R.; Rubbo, H. Interactions between nitric oxide and peroxynitrite during prostaglandin endoperoxide H synthase-1 catalysis: A free radical mechanism of inactivation (2007), Free Radic. Biol. Med., 42, 1029-1038.
Organisms: Ovis aries
Natural substrates and products: arachidonate + AH2 + O2 -> prostaglandin H2 + A + H2O
Inhibitors (-): bicarbonate (bicarbonate enhances peroxynitrite-mediated peroxidase inactivation); indomethacin; peroxynitrite
IC50: 0.0186 mM for peroxynitrite (cyclooxygenase activity, peroxynitrite is incubated with the resting enzyme and 30 s later, activity and protein nitration is analyzed); 0.0222 mM for peroxynitrite (peroxidase activity, peroxynitrite is incubated with the resting enzyme and 30 s later, activity and protein nitration is analyzed); 0.03 mM for peroxynitrite (cyclooxygenase activity, enzyme is incubated with peroxynitrite in the presence of peroxides and arachidonic acid); 0.0388 mM for peroxynitrite (peroxidase activity, enzyme is incubated with peroxynitrite in the presence of peroxides and arachidonic acid)
Source tissue: seminal vesicle
pH optimum: 7.4 (activity assay, determination of cyclooxygenase and peroxidase activity)
Temperature optimum: 25 °C (activity assay, determination of cyclooxygenase and peroxidase activity)
Names used: PGHS-1; prostaglandin endoperoxide H synthase-1

MirAfzali, Z.; Leipprandt, J.R.; McCracken, J.L.; DeWitt, D.L. Topography of the prostaglandin endoperoxide H2 synthase-2 in membranes (2006), J. Biol. Chem., 281, 28354-28364.
Organisms: Homo sapiens
Natural substrates and products: arachidonate + AH2 + O2 -> prostaglandin H2 + A + H2O
Localisation: membrane
Variants: C299S/C526S (mutant, relative activity: 70%); F59C (mutant, relative activity: 50%); F66C (mutant, relative activity: 50%); F84C (mutant, relative activity: 50%); G83C (mutant, relative activity: 35%); H75C (mutant, relative activity: 70%); I63C (mutant, relative activity: 70%); I77C (mutant, relative activity: 60%); K64C (mutant, relative activity: 70%); L60C (mutant, relative activity: 70%); L65C (mutant, relative activity: 70%); L67C (mutant, relative activity: 40%); L78C (mutant, relative activity: 30%); N72C (mutant, relative activity: 60%); N86C (mutant, relative activity: 50%); N89C (mutant, relative activity: 30%); N90C (mutant, relative activity: 20%); R62C (mutant, relative activity: 50%); T61C (mutant, relative activity: 60%); T73C (mutant, relative activity: 40%); V74C (mutant, relative activity: 60%); V87C (mutant, relative activity: 30%); V88C (mutant, relative activity: 30%); W85C (mutant, relative activity: 10%); Y76C (mutant, relative activity: 70%)
Cloning: into a baculoviral vector for expression in Sf-21 cells
Purification: using nickel affinity chromatography
Names used: COX-2; cyclooxygenase-2; PGHS-2; prostaglandin endoperoxide H2 synthase-2

Deeb, R.S.; Hao, G.; Gross, S.S.; Laine, M.; Qiu, J.H.; Resnick, B.; Barbar, E.J.; Hajjar, D.P.; Upmacis, R.K. Heme catalyzes tyrosine 385 nitration and inactivation of prostaglandin H2 synthase-1 by peroxynitrite (2006), J. Lipid Res., 47, 898-911.
Organisms: Ovis aries
Natural substrates and products: arachidonate + AH2 + O2 -> prostaglandin H2 + A + H2O
Cofactors: heme (hemin and hematin)
Activators (+): peroxynitrite (peroxidase activity, MS-analysis reveals that tyrosine 385 is a target for nitration by ONOO- only when heme is present)
Inhibitors (-): aspirin (cyclooxygenase activity)
Localisation: microsome
Source tissue: seminal vesicle
Molecular weight: 70000 Da (confirmed by SDS-PAGE, Western blot analysis and MALDI-TOF)
pH optimum: 8 (activity assay)
Temperature optimum: 25 °C (activity assay)
Purification: N-octyl-beta-D-glucopyranoside, Tween-20, CHAPS, and maltoside are used for solubilization of prostaglandin H2 synthase-1, frozen microsomal extracts are thawed and purified using a fast-flow DEAE-Sepharose and a S-300 column
Names used: PGHS-1; prostaglandin H2 synthase-1

Reininger, E.A.; Bauer, R. Prostaglandin-H-synthase (PGHS)-1 and -2 microtiter assays for the testing of herbal drugs and in vitro inhibition of PGHS-isoenzyms by polyunsaturated fatty acids from Platycodi radix (2006), Phytomedicine, 13, 164-169.
Organisms: Ovis aries
Protein: PTGS1 (P05979), PTGS2 (P79208) (PTGS1 (P05979): PGHS-1)
Natural substrates and products: arachidonate + AH2 + O2 -> prostaglandin H2 + A + H2O
Cofactors: Hematin; epinephrine-hydrogentartrate can serve as cofactor; epinephrine-hydrogentartrate can servve as cofactor
Inhibitors (-): alpha-linolenic acid; DCM-extract of Angelicae dahuricae radix (0.1% inhibition of PGHS-1; 38.8% inhibition of PGHS-2); DCM-extract of Angelicae sinsesis radix (55.8% inhibition of PGHS-2; 75.0% inhibition of PGHS-1); DCM-extract of Atractylodis lanceae rhizoma (46.9% inhibition of PGHS-1; 50.3% inhibition of PGHS-2); DCM-extract of Atractylodis macrocephalae rhizoma (47.0% inhibition of PGHS-2; 58.6% inhibition of PGHS-1); DCM-extract of Cinnamomi ramulus (48.4% inhibition of PGHS-2; 73.5% inhibition of PGHS-1); DCM-extract of Houttuyniae herba (40.9% inhibition of PGHS-2; 46.8% inhibition of PGHS-1); DCM-extract of Notopterygii rhizoma seu radix (-2.1% inhibition of PGHS-2; 42.6% inhibition of PGHS-1); DCM-extract of Piperis sarmentosi herba (10.1% inhibition of PGHS-2; 47.2% inhibition of PGHS-1); DCM-extract of Platycodi radix (70.1% inhibition of PGHS-2; 77.8% inhibition of PGHS-1); DCM-extract of Zanthoxyli pericarpium (18.3% inhibition of PGHS-1; 31.3% inhibition of PGHS-2); DCM-extract of Zingiberis rhizoma (41.3% inhibition of PGHS-2; 52.9% inhibition of PGHS-1); indomethacin; linoleic acid; n-hexane extract of Angelicae dahuricae radix (42.4% inhibition of PGHS-2; 52.5% inhibition of PGHS-1); n-hexane extract of Angelicae sinsesis radix (61.5% inhibition of PGHS-2; 73.0% inhibition of PGHS-1); n-hexane extract of Atractylodis lanceae rhizoma (67.4% inhibition of PGHS-1; 68.3% inhibition of PGHS-2); n-hexane extract of Atractylodis macrocephalae rhizoma (46.1% inhibition of PGHS-1; 48.9% inhibition of PGHS-2); n-hexane extract of Cinnamomi ramulus (23.6% inhibition of PGHS-2; 46.6% inhibition of PGHS-1); n-hexane extract of Houttuyniae herba (43.4% inhibition of PGHS-2; 50.3% inhibition of PGHS-1); n-hexane extract of Notopterygii rhizoma seu radix (64.9% inhibition of PGHS-2; 69.6% inhibition of PGHS-1); n-hexane extract of Piperis sarmentosi herba (52.4% inhibition of PGHS-1; 65.0% inhibition of PGHS-2); n-hexane extract of Platycodi radix (48.7% inhibition of PGHS-1; 55.1% inhibition of PGHS-2); n-hexane extract of Zanthoxyli pericarpium (24.9% inhibition of PGHS-2; 48.5% inhibition of PGHS-1); n-hexane extract of Zingiberis rhizoma (77.5% inhibition of PGHS-2; 83.4% inhibition of PGHS-1); NS-398; oleic acid
IC50: 0.0008 mM for indomethacin (inhibition of PGHS-2); 0.0009 mM for indomethacin (inhibition of PGHS-1); 0.0026 mM for linoleic acid (inhibition of PGHS-2); 0.0026 mM for NS-398 (inhibition of PGHS-2); 0.003 mM for alpha-linolenic acid (inhibition of PGHS-2); 0.0198 mM for linoleic acid (inhibition of PGHS-1); 0.0212 mM for alpha-linolenic acid (inhibition of PGHS-1); 0.0507 mM for NS-398 (inhibition of PGHS-1); 0.1226 mM for oleic acid (inhibition of PGHS-2); 0.1245 mM for oleic acid (inhibition of PGHS-1)
Source tissue: seminal vesicle (PGHS-1)
pH optimum: 8 (activity assay)
Temperature optimum: 22 °C (activity assay at room temperature)
Names used: PGHS-1; PGHS-2; prostaglandin-H-synthase 1; prostaglandin-H-synthase 2

Sheldrick, E.L.; Derecka, K.; Marshall, E.; Chin, E.C.; Hodges, L.; Wathes, D.C.; Abayasekara, D.R.; Flint, A.P. Peroxisome-proliferator-activated receptors and the control of levels of prostaglandin-endoperoxide synthase 2 by arachidonic acid in the bovine uterus (2007), Biochem. J., 406, 175-183.
Organisms: Bos taurus
Protein: PTGS2 (O62698) (Holstein-Friesian cow)
Activators (+): the enzyme is induced by arachidonic acid up to 7.5-fold within 6 h, it is also induced by protein kinase C activators 4beta-PMA and PGF2alpha, all activation effects are blocked by PKC inhibitors, regulation, overview, protein kinase C induces PTGS2 independently of PPARs, i.e. peroxisome-proliferator-activated receptors
Source tissue: endometrium (endometrial stromal cells); epithelium (stroma); uterus (in the stroma of endometrial epithelium)
Names used: PG-endoperoxide synthase 2; prostaglandin-endoperoxide synthase 2; PTGS2

Gersting, J.; Schaub, C.E.; Keller-Wood, M.; Wood, C.E. Inhibition of brain prostaglandin endoperoxide synthase-2 prevents the preparturient increase in fetal adrenocorticotropin secretion in the sheep fetus (2008), Endocrinology, 149, 4128-4136.
Organisms: Ovis aries
Protein: PTGS1 (P05979), PTGS2 (P79208) (PTGS1 (P05979): PGHS-1; PTGS2 (P79208): PGHS-2)
Natural substrates and products: prostaglandin synthesis within the fetal central nervous system is critical for the the modulation of hypotension-induced fetal ACTH secretion involving PGHS-2, overview
Inhibitors (-): nimesulide inhibits PGHS-2 turnover in most brain regions
Source tissue: adrenal gland (fetal); brain; brain stem; cerebellum; cerebral cortex; hippocampus; hypothalamus (fetal); relationship of PGHS-2 and PGHS-1 mRNA and activity in brain tissues, overview; pituitary gland (fetal)
Names used: PGHS-1; PGHS-2; prostaglandin endoperoxide synthase-1; prostaglandin endoperoxide synthase-2

Tsai, A.L.; Kulmacz, R.J. Prostaglandin H synthase: Resolved and unresolved mechanistic issues (2010), Arch. Biochem. Biophys., 493, 103-124.
Organisms: Homo sapiens, Ovis aries
Protein: PTGS1 (P23219), PTGS2 (P35354) [Homo sapiens]; PTGS1 (P05979) [Ovis aries]
Substrates and products: arachidonate + AH2 + O2 -> prostaglandin H2 + A + H2O (the reaction comprises two steps: dioxygenation of arachidonate to yield prostaglandin G2 containing both a 9-11 endoperoxide and a 15-peroxide group, and a peroxidase reaction, which converts prostaglandin G2 to prostaglandin H2 where the 15-peroxide is reduced to an alcohol) [Homo sapiens, Ovis aries]
Cofactors: heme [Homo sapiens, Ovis aries]
KM: 0.0009 mM for arachidonate (purified isoform PGHS-2, method: coupled, homo-vanilic acid) [Homo sapiens]; 0.0011 mM for arachidonate (purified isoform PGHS-2, method: direct, O2) [Homo sapiens]; 0.0017 mM for arachidonate (purified isoform PGHS-2, method: direct, O2) [Homo sapiens]; 0.0019 mM for arachidonate (purified isoform PGHS-1, method: direct, O2) [Ovis aries]; 0.002 mM for arachidonate (purified isoform PGHS-2, method: direct, O2) [Homo sapiens]; 0.0027 mM for arachidonate (purified isoform PGHS-1, method: coupled, homo-vanilic acid) [Ovis aries]; 0.003 mM for arachidonate (purified isoform PGHS-1, method: direct, O2) [Ovis aries]; 0.0037 mM for arachidonate (purified isoform PGHS-1, method: direct, O2) [Ovis aries]; 0.0045 mM for arachidonate (purified isoform PGHS-1, method: direct, O2) [Homo sapiens]; 0.005 mM for O2 (purified isoform PGHS-1, method: direct, O2) [Ovis aries]; 0.005 mM for arachidonate (purified isoform PGHS-2, method: direct, O2) [Homo sapiens]; 0.0051 mM for arachidonate (purified isoform PGHS-2, method: direct, O2) [Homo sapiens]; 0.0055 mM for O2 (purified isoform PGHS-1, method: direct, O2) [Ovis aries]; 0.009 mM for arachidonate (purified isoform PGHS-2, method: direct, O2) [Homo sapiens]; 0.0092 mM for arachidonate (purified isoform PGHS-2, method: direct, O2) [Homo sapiens]; 0.01 mM for O2 (purified isoform PGHS-1, method: direct, arachidonate) [Ovis aries]; 0.01 mM for arachidonate (purified isoform PGHS-2, method: direct, arachidonate) [Homo sapiens]; 0.01 mM for arachidonate (purified isoform PGHS-2, method: direct, trimethyl phosphine oxide) [Homo sapiens]; 0.0102 mM for arachidonate (purified isoform PGHS-1, method: direct, arachidonate) [Homo sapiens]; 0.011 mM for arachidonate (purified isoform PGHS-1, method: coupled, homo-vanilic acid) [Ovis aries]; 0.011 mM for O2 (purified isoform PGHS-1, method: direct, O2) [Ovis aries]; 0.015 mM for arachidonate (purified isoform PGHS-1, method: direct, O2) [Ovis aries]
Names used: PGHS-1 (isoform) [Ovis aries, Homo sapiens]; PGHS-2 (isoform) [Homo sapiens]; prostaglandin H synthase [Homo sapiens, Ovis aries]